Organism: Escherichia coli K-12
EC: 1.3.1.98

Reactions catalysed
UDP-N-acetyl-α-D-glucosamine-enolpyruvate + NADPH + Hydrogen Ion => NADP + UDP-N-acetyl-α-D-muramate

Function
Involved in flavin adenine dinucleotide binding. Cell wall formation.

Enzyme or complex: UDP-N-acetylenolpyruvoylglucosamine reductase (murB, UniProt P08373)